Organism: Homo sapiens
Assembly: Heterotetramer

Components:
IGLC7 (Immunoglobulin lambda constant 7, UniProt A0M8Q6), 2 copies
IGHG3 (Immunoglobulin heavy constant gamma 3, UniProt P01860), 2 copies

Reactome: R-HSA-182629
Evidence: biological system reconstruction evidence based on inference from background scientific knowledge used in manual assertion (ECO:0005547)
References: PMID 20176268

Complex: IgG3 - Ig lambda 7 immunoglobulin complex, constant regions
Complex Portal accession: CPX-6948
Also called: IgG antibody complex

Membrane-bound or secreted glycoprotein produced by B lymphocytes. In the recognition phase of humoral immunity, the membrane-bound immunoglobulins serve as receptors which, upon binding of a specific antigen, trigger the clonal expansion and differentiation of B lymphocytes into immunoglobulin-secreting plasma cells. Secreted immunoglobulins (also known as antibodies) mediate the effector phase of humoral immunity, which results in the elimination of bound antigens. IgG occurs predominantly in secreted form and is responsible for longlasting humoral immunity.

Properties: Immunoglobulins consist of two heavy (H) and two light (L) chain subunits. All subunits both contain extracellular constant and variable domains; the variable domains are omitted from this entry as they are unique to each B cell. The antigen binding site is formed by three regions of sequence variability (the complementarity determining regions, or CDRs) of one heavy chain pairing with the three CDRs of its associated light chain. The variable domains are assembled by a process called V-(D)-J rearrangement and can then be subjected to somatic hypermutations which, after exposure to antigen and selection, allow affinity maturation for a particular antigen. Thus, each immunoglobulin has two antigen binding sites with remarkable affinity for a specific antigen.

Gene Ontology: plasma membrane (GO:0005886); adaptive immune response (GO:0002250); antigen binding (GO:0003823); immunoglobulin receptor binding (GO:0034987); IgG immunoglobulin complex (GO:0071735); B cell receptor signaling pathway (GO:0050853); extracellular space (GO:0005615)